CYP4F3 (Cytochrome P450 4F3, Q08477, 2), Homo sapiens

Lipid metabolism enzyme curated in SwissLipids (SLP:000000423). Curated reactions: 20.

1. 22-oxodocosanoate + O2 + reduced [NADPH—hemoprotein reductase] => docosanedioate + 2 H+ + H2O + oxidized [NADPH—hemoprotein reductase] (RHEA:39044)
2. 26-oxohexacosanoate + O2 + reduced [NADPH—hemoprotein reductase] => 2 H+ + H2O + hexacosanedioate + oxidized [NADPH—hemoprotein reductase] (RHEA:39048)
3. 22-hydroxydocosanoate + O2 + reduced [NADPH—hemoprotein reductase] => 22-oxodocosanoate + H+ + 2 H2O + oxidized [NADPH—hemoprotein reductase] (RHEA:39056)
4. 26-hydroxyhexacosanoate + O2 + reduced [NADPH—hemoprotein reductase] => 26-oxohexacosanoate + H+ + 2 H2O + oxidized [NADPH—hemoprotein reductase] (RHEA:39060)
5. O2 + reduced [NADPH—hemoprotein reductase] + tetracosanoate => H+ + H2O + ω-hydroxytetracosanoate + oxidized [NADPH—hemoprotein reductase] (RHEA:39720)
6. 3-hydroxyhexadecanoate + O2 + reduced [NADPH—hemoprotein reductase] => 3,16-dihydroxyhexadecanoate + H+ + H2O + oxidized [NADPH—hemoprotein reductase] (RHEA:39732)
7. 3-hydroxyoctadecanoate + O2 + reduced [NADPH—hemoprotein reductase] => 3,18-dihydroxyoctadecanoate + H+ + H2O + oxidized [NADPH—hemoprotein reductase] (RHEA:39736)
8. hexacosanoate + O2 + reduced [NADPH—hemoprotein reductase] => 26-hydroxyhexacosanoate + H+ + H2O + oxidized [NADPH—hemoprotein reductase] (RHEA:40084)
9. docosanoate + O2 + reduced [NADPH—hemoprotein reductase] => 22-hydroxydocosanoate + H+ + H2O + oxidized [NADPH—hemoprotein reductase] (RHEA:40080)
10. O2 + (5Z,8Z,11Z,14Z)-eicosatetraenoate + reduced-[NADPH--hemoprotein reductase] => H2O + 20-hydroxy-(5Z,8Z,11Z,14Z)-eicosatetraenoate + H+ + oxidized-[NADPH--hemoprotein reductase] (RHEA:39756)
11. reduced-[NADPH--hemoprotein reductase] + (4Z,7Z,10Z,13Z,16Z,19Z)-docosahexaenoate + O2 => H+ + oxidized-[NADPH--hemoprotein reductase] + 22-hydroxy-(4Z,7Z,10Z,13Z,16Z,19Z)-docosahexaenoate + H2O (RHEA:40156)
12. O2 + (5Z,8Z,11Z,14Z,17Z)-eicosapentaenoate + reduced-[NADPH--hemoprotein reductase] => H2O + oxidized-[NADPH--hemoprotein reductase] + 20-hydroxy-(5Z,8Z,11Z,14Z,17Z)-eicosapentaenoate + H+ (RHEA:39792)
13. O2 + (4Z,7Z,10Z,13Z,16Z,19Z)-docosahexaenoate + reduced-[NADPH--hemoprotein reductase] => oxidized-[NADPH--hemoprotein reductase] + H2O + 21-hydroxy-(4Z,7Z,10Z,13Z,16Z,19Z)-docosahexaenoate + H+ (RHEA:50089)
14. (5Z,8Z,11Z)-eicosatrienoate + O2 + reduced-[NADPH--hemoprotein reductase] => 20-hydroxy-(5Z,8Z,11Z)-eicosatrienoate + H+ + H2O + oxidized-[NADPH--hemoprotein reductase] (RHEA:50165)
15. (5Z,8Z,11Z,14Z,17Z)-eicosapentaenoate + O2 + reduced-[NADPH--hemoprotein reductase] => 19-hydroxy-(5Z,8Z,11Z,14Z,17Z)-eicosapentaenoate + H2O + H+ + oxidized-[NADPH--hemoprotein reductase] (RHEA:39788)
16. 1 9,10-epoxyoctadecanoate + 1 O2 + 1 FMNH2 => 1 FMN + 1 H+ + 1 H2O + 1 18-hydroxy-9,10-epoxy-octadecanoate (RHEA:53561)
17. 9,10-epoxy-(12Z)-octadecenoate + O2 + reduced [NADPH—hemoprotein reductase] => 18-hydroxy-9,10-epoxy-(12Z)-octadecenoate + H+ + H2O + oxidized [NADPH—hemoprotein reductase] (RHEA:53565)
18. 12,13-epoxy-(9Z)-octadecenoate + O2 + reduced [NADPH—hemoprotein reductase] => 18-hydroxy-12,13-epoxy-(9Z)-octadecenoate + H+ + H2O + oxidized [NADPH—hemoprotein reductase] (RHEA:53569)
19. 8,9-epoxy-(5Z,11Z,14Z)-eicosatrienoate + O2 + reduced [NADPH—hemoprotein reductase] => 20-hydroxy-8,9-epoxy-(5Z,11Z,14Z)-eicosatrienoate + H+ + H2O + oxidized [NADPH—hemoprotein reductase] (RHEA:53573)
20. 1 14,15-epoxy-(5Z,8Z,11Z)-eicosatrienoate + 1 FMNH2 + 1 O2 => 1 20-hydroxy-14,15-epoxy-(5Z,8Z,11Z)-eicosatrienoate + 1 H+ + 1 FMN + 1 H2O (RHEA:53581)